Ligand: [35S]TBPS
Type: synthetic organic

Targets:
1. GABAA receptor α1 subunit [GABRA1] (channel blocker, non-selective; human)
2. GABAA receptor α2 subunit [GABRA2] (channel blocker, non-selective; human)
3. GABAA receptor α3 subunit [GABRA3] (channel blocker, non-selective; human)
4. GABAA receptor α4 subunit [GABRA4] (channel blocker, non-selective; human)
5. GABAA receptor α5 subunit [GABRA5] (channel blocker, non-selective; human)
6. GABAA receptor α6 subunit [GABRA6] (channel blocker, non-selective; human)